Causal activity model. Organism: Xenopus laevis.

1. activity of notch1.L [author statement without traceable support: PMID 24048590]
   is causally upstream of or within step 2 (Notch signaling pathway) [author statement without traceable support: PMID 24048590]
   is causally upstream of or within, negative effect (-) exit from mitosis [author statement without traceable support: PMID 24048590]

2. Notch signaling pathway
   is causally upstream of, negative effect (-) step 3 (mcidas.L activity) [author statement without traceable support: PMID 24048590]

3. activity of mcidas.L [quantitative reverse transcription polymerase chain reaction: PMID 24048590]
   is causally upstream of or within, positive effect (+) exit from mitosis [author statement without traceable support: PMID 24048590]; step 4 (DNA-templated transcription) [quantitative reverse transcription polymerase chain reaction: PMID 24048590]; step 6 (DNA-templated transcription) [quantitative reverse transcription polymerase chain reaction: PMID 24048590]

4. DNA-templated transcription
   input: myb.L [PMID 24048590]

5. activity of myb.L [direct assay, quantitative reverse transcription polymerase chain reaction: PMID 24048590]
   is causally upstream of or within, positive effect (+) centriole replication [direct assay: PMID 24048590]; step 6 (DNA-templated transcription) [author statement without traceable support: PMID 24048590]

6. DNA-templated transcription
   input: foxj1.L [PMID 24048590]

7. activity of foxj1.L [author statement without traceable support: PMID 24048590]
   is causally upstream of or within, positive effect (+) ciliary transition zone assembly [author statement without traceable support: PMID 24048590]

Gene products: foxj1.L, mcidas.L, myb.L, notch1.L

Model: Role of notch1 and myb in ciliated cells (Xenopus)